RHEA:18781: malonyl-CoA decarboxylase

Enzyme classification: EC 4.1.1.9, malonyl-CoA decarboxylase
Equation: malonyl-CoA + H(+) = acetyl-CoA + CO2
Left side:
- malonyl-CoA [malonyl-CoA(5−)]: CHEBI:57384; formula C24H33N7O19P3S, charge -5; SMILES CC(C)(COP(=O)([O-])OP(=O)([O-])OC[C@H]1O[C@@H](n2cnc3c(N)ncnc32)[C@H](O)[C@@H]1OP(=O)([O-])[O-])[C@@H](O)C(=O)NCCC(=O)NCCSC(=O)CC(=O)[O-]
- H(+) [hydron]: CHEBI:15378; formula H, charge 1; SMILES [H+]
Right side:
- acetyl-CoA [acetyl-CoA(4−)]: CHEBI:57288; formula C23H34N7O17P3S, charge -4; SMILES CC(=O)SCCNC(=O)CCNC(=O)[C@H](O)C(C)(C)COP(=O)([O-])OP(=O)([O-])OC[C@H]1O[C@@H](n2cnc3c(N)ncnc32)[C@H](O)[C@@H]1OP(=O)([O-])[O-]
- CO2 [carbon dioxide]: CHEBI:16526; formula CO2, charge 0; SMILES O=C=O
Reaction SMILES (left to right): CC(C)(COP(=O)([O-])OP(=O)([O-])OC[C@H]1O[C@@H](N2C=NC3=C2N=CN=C3N)[C@H](O)[C@@H]1OP(=O)([O-])[O-])[C@@H](O)C(=O)NCCC(=O)NCCSC(=O)CC(=O)[O-].[H+]>>CC(=O)SCCNC(=O)CCNC(=O)[C@H](O)C(C)(C)COP(=O)([O-])OP(=O)([O-])OC[C@H]1O[C@@H](N2C=NC3=C2N=CN=C3N)[C@H](O)[C@@H]1OP(=O)([O-])[O-].O=C=O
Status: approved, chemically balanced.
Gene Ontology function: GO:0050080 malonyl-CoA decarboxylase activity
Cross-references: MetaCyc MALONYL-COA-DECARBOXYLASE-RXN; Reactome R-HSA-977317.4; KEGG R00233

Enzymes curated in Swiss-Prot (4 proteins, 4 organisms):
- Homo sapiens (Human): MLYCD, Malonyl-CoA decarboxylase, mitochondrial (O95822; physiological direction left-to-right; experimental; PMID:10417274, PMID:10455107, PMID:15003260, PMID:23482565, PMID:9869665)
- Mus musculus (Mouse): Mlycd, Malonyl-CoA decarboxylase, mitochondrial (Q99J39; physiological direction left-to-right; experimental; PMID:17030679)
- Rattus norvegicus (Rat): Mlycd, Malonyl-CoA decarboxylase, mitochondrial (Q920F5; physiological direction left-to-right; experimental; PMID:10229677, PMID:12297032, PMID:16298369)
- Anser anser anser (Western greylag goose): MLYCD, Malonyl-CoA decarboxylase, mitochondrial (P12617; physiological direction left-to-right; by similarity)

Literature: PMID:12297032, PMID:16298369, PMID:15003260, PMID:9869665, PMID:23482565, PMID:10455107, PMID:10417274, PMID:10229677, PMID:17030679
